A drug

Properties:
  Formula: C20H20Cl2MgO6
  Exact mass: 450.0487
  Mol weight: 451.58

Efficacy:
  Antihyperlipidemic, Triglyceride synthesis inhibitor, Peroxisome proliferator-activated receptor (PPAR) alpha agonist

Targets:
  NR1C1 (PPARA)

Pathways of the targets:
  PPAR signaling pathway (hsa03320)
  Adipocytokine signaling pathway (hsa04920)

Interactions:
  Drug interaction

Class:
  Hypolipidemic agent
  DG01946  Hypolipidemic agent
  DG01733  PPAR alpha agonist
  DG01547  Fibrate

Name of this drug: Magnesium clofibrate (INN)
KEGG drug D07724
Also called: Clofibric acid magnesium salt; Clofibrate Magnesico Chobet (TN)

Classification:
  Anatomical Therapeutic Chemical (ATC) classification > C CARDIOVASCULAR SYSTEM > C10 LIPID MODIFYING AGENTS > C10A LIPID MODIFYING AGENTS, PLAIN > C10AB Fibrates > C10AB01 Clofibrate
  Drug groups > Hypolipidemic agent > DG01946  Hypolipidemic agent > DG01733  PPAR alpha agonist > DG01547  Fibrate > DG00358  Clofibrate
  Target-based classification of drugs > Nuclear receptors > Thyroid hormone like receptors > Peroxisome proliferator-activated receptor (PPAR) > NR1C1 (PPARA)

Comment:
  Clofibrate derivative
  ATC code: C10AB01
  Chemical structure group: DG00358
  Product (DG00358): D00279<JP>

Cross-references:
  CAS: 14613-30-0
  PubChem: 51092020
  NIKKAJI: J241.327B
